A glycan

## Properties
- Composition: (GlcNAc)1 (MurNAc)1 (*)1 (D-Ala-D-Ala-Lys-gamma-D-Glu-Ala)1 (PP-Und)1

The glycan described above: (GlcNAc)1 (MurNAc)1 (*)1 (D-Ala-D-Ala-Lys-gamma-D-Glu-Ala)1 (PP-Und)1
KEGG glycan G10554

## Comment
- Same as: C11826
